Relations of Homo sapiens LINC01537 in Comparative Toxicogenomics Database, through Pathway Commons

LINC01537 is affected by S-(1,2-dichlorovinyl)-L-cysteine [PMID 35811015]; dimethylarsinous acid [PMID 23487506]; lipopolysaccharide [PMID 35811015].